Organism: Natronomonas pharaonis (strain ATCC 35678 / DSM 2160 / CIP 103997 / JCM 8858 / NBRC 14720 / NCIMB 2260 / Gabara) (Halobacterium pharaonis)

Sub-pathway: L-valine from pyruvate
Step 2 of 4: Ketol-acid reductoisomerase (NADP(+)), gene ilvC (NP_2198A), UniProt Q3IRQ2, EC 1.1.1.86
  (2R)-2,3-dihydroxy-3-methylbutanoate + NADP(+) = (2S)-2-acetolactate + NADPH + H(+) [RHEA:22068]
  (2R,3R)-2,3-dihydroxy-3-methylpentanoate + NADP(+) = (S)-2-ethyl-2-hydroxy-3-oxobutanoate + NADPH + H(+) [RHEA:13493]
  Cofactors: Mg(2+)
  Function: Involved in the biosynthesis of branched-chain amino acids (BCAA). Catalyzes an alkyl-migration followed by a ketol-acid reduction of (S)-2-acetolactate (S2AL) to yield (R)-2,3-dihydroxy-isovalerate. In the isomerase reaction, S2AL is rearranged via a Mg-dependent methyl migration to produce 3-hydroxy-3-methyl-2-ketobutyrate (HMKB). In the reductase reaction, this 2-ketoacid undergoes a metal-dependent reduction by NADPH to yield (R)-2,3-dihydroxy-isovalerate.
  Evidence for the pathway: by sequence model
Step 3 of 4: Dihydroxy-acid dehydratase, gene ilvD (NP_4926A), UniProt Q3IMV2, EC 4.2.1.9
  (2R)-2,3-dihydroxy-3-methylbutanoate => 3-methyl-2-oxobutanoate + H2O [RHEA:24809]
  (2R,3R)-2,3-dihydroxy-3-methylpentanoate => (S)-3-methyl-2-oxopentanoate + H2O [RHEA:27694]
  Cofactors: [2Fe-2S] cluster, Mg(2+)
  Evidence for the pathway: by sequence model

Pathway: L-valine biosynthesis (amino-acid biosynthesis) in Natronomonas pharaonis (strain ATCC 35678 / DSM 2160 / CIP 103997 / JCM 8858 / NBRC 14720 / NCIMB 2260 / Gabara) (Halobacterium pharaonis).
